Pathway figure: DNA end resection
Paper: PCNA promotes processive DNA end resection by Exo1. Xiaoqing Chen, et al. Nucleic Acids Res. 2013 Nov;41(20):9325-9338. PMC3814391, Figure 7
Text mining of the figure suggests these Homo sapiens genes: EXO1, BLM, PCNA, DNA2, RAD51, ATR

Caption: A model for DNA end resection. DNA end resection is initiated by MRN and CtIP through internal cleavage of 5′-strand DNA from the DNA ends. Subsequent resection extension is carried out by two parallel pathways mediated by Exo1 and Dna2, respectively. In the Exo1 pathway, PCNA loads onto the DSB from the ends and serves as a processivity factor for Exo1 in resection extension. MRN also enhances Exo1 processivity. The BLM helicase promotes Dna2-mediated resection extension. Binding of RPA to the 3′ ssDNA overhangs generated by end resection leads to recruitment and activation of ATR and subsequent checkpoint response. Replacement of RPA by Rad51 on the 3′ ssDNA overhangs leads to DNA repair by HR.
